One subsystem of iYL1228, a genome-scale metabolic model of Klebsiella pneumoniae subsp. pneumoniae MGH 78578: 240 reactions and 6 genes (part 1 of 2).

1. LalaDgluMdap (tripeptide) transport via diffusion (extracellular to periplasm)
   L-alanine-D-glutamate-meso-2,6-diaminoheptanedioate [extracellular space] <-> L-alanine-D-glutamate-meso-2,6-diaminoheptanedioate [periplasm]
   Genes: phoE or ompC or KPN_02430 or ompF or ompN
   MetaNetX MNXR94971

2. 3UMP transport via diffusion (extracellular to periplasm)
   3 UMP C9H11N2O9P [extracellular space] <-> 3 UMP C9H11N2O9P [periplasm]
   Genes: phoE or ompC or KPN_02430 or ompF or ompN
   MetaNetX MNXR94983

3. 4-hydroxyphenylacetaldehyde transport via diffusion (extracellular to periplasm)
   4-Hydroxyphenylacetaldehyde [extracellular space] <-> 4-Hydroxyphenylacetaldehyde [periplasm]
   Genes: phoE or ompC or KPN_02430 or ompF or ompN
   MetaNetX MNXR95017

4. 23cAMP transport via diffusion (extracellular to periplasm)
   2',3'-Cyclic AMP [extracellular space] <-> 2',3'-Cyclic AMP [periplasm]
   Genes: phoE or ompC or KPN_02430 or ompF or ompN
   MetaNetX MNXR94718

5. 23cCMP transport via diffusion (extracellular to periplasm)
   2',3'-Cyclic CMP [extracellular space] <-> 2',3'-Cyclic CMP [periplasm]
   Genes: phoE or ompC or KPN_02430 or ompF or ompN
   MetaNetX MNXR94720

6. 23cGMP transport via diffusion (extracellular to periplasm)
   2',3'-Cyclic GMP [extracellular space] <-> 2',3'-Cyclic GMP [periplasm]
   Genes: phoE or ompC or KPN_02430 or ompF or ompN
   MetaNetX MNXR94721

7. 23cUMP transport via diffusion (extracellular to periplasm)
   2',3'-Cyclic UMP [extracellular space] <-> 2',3'-Cyclic UMP [periplasm]
   Genes: phoE or ompC or KPN_02430 or ompF or ompN
   MetaNetX MNXR94726

8. Dihydroxyphenylacetaldehyde transport via diffusion (extracellular to periplasm)
   3,4-Dihydroxyphenylacetaldehyde [extracellular space] <-> 3,4-Dihydroxyphenylacetaldehyde [periplasm]
   Genes: phoE or ompC or KPN_02430 or ompF or ompN
   MetaNetX MNXR94848

9. 3AMP transport via diffusion (extracellular to periplasm)
   3 AMP C10H12N5O7P [extracellular space] <-> 3 AMP C10H12N5O7P [periplasm]
   Genes: phoE or ompC or KPN_02430 or ompF or ompN
   MetaNetX MNXR94857

10. 2,3-diaminopropionate transport via diffusion
   2,3-diaminopropionate [extracellular space] <-> 2,3-diaminopropionate [periplasm]
   Genes: phoE or ompC or KPN_02430 or ompF or ompN
   MetaNetX MNXR94728

11. 3CMP transport via diffusion (extracellular to periplasm)
   3 CMP C9H12N3O8P [extracellular space] <-> 3 CMP C9H12N3O8P [periplasm]
   Genes: phoE or ompC or KPN_02430 or ompF or ompN
   MetaNetX MNXR94861

12. 3GMP transport via diffusion (extracellular to periplasm)
   Guanosine 3 phosphate C10H12N5O8P [extracellular space] <-> Guanosine 3 phosphate C10H12N5O8P [periplasm]
   Genes: phoE or ompC or KPN_02430 or ompF or ompN
   MetaNetX MNXR94868

13. Meso-2,6-Diaminoheptanedioate transport via diffusion (extracellular to periplasm)
   Meso-2,6-Diaminoheptanedioate [extracellular space] <-> Meso-2,6-Diaminoheptanedioate [periplasm]
   Genes: phoE or ompC or KPN_02430 or ompF or ompN
   MetaNetX MNXR94741

14. LalaDgluMdapDala (pentapeptide) transport via diffusion (extracellular to periplasm)
   L-alanine-D-glutamate-meso-2,6-diaminoheptanedioate-D-alanine [extracellular space] <-> L-alanine-D-glutamate-meso-2,6-diaminoheptanedioate-D-alanine [periplasm]
   Genes: phoE or ompC or KPN_02430 or ompF or ompN
   MetaNetX MNXR95051

15. 5-Dehydro-D-gluconate transport via diffusion (extracellular to periplasm)
   5-Dehydro-D-gluconate [extracellular space] <-> 5-Dehydro-D-gluconate [periplasm]
   Genes: phoE or ompC or KPN_02430 or ompF or ompN
   MetaNetX MNXR95067

16. N-acetyl-D-galactosamine transport via diffusion (extracellular to periplasm)
   N-Acetyl-D-galactosamine [extracellular space] <-> N-Acetyl-D-galactosamine [periplasm]
   Genes: phoE or ompC or KPN_02430 or ompF or ompN
   MetaNetX MNXR95244

17. N-acetyl-D-glucosamine 1-phosphate transport via diffusion (extracellular to periplasm)
   N-Acetyl-D-glucosamine 1-phosphate [extracellular space] <-> N-Acetyl-D-glucosamine 1-phosphate [periplasm]
   Genes: phoE or ompC or KPN_02430 or ompF or ompN
   MetaNetX MNXR95246

18. N-Acetyl-D-glucosamine transport via diffusion (extracellular to periplasm)
   N-Acetyl-D-glucosamine [extracellular space] <-> N-Acetyl-D-glucosamine [periplasm]
   Genes: phoE or ompC or KPN_02430 or ompF or ompN
   MetaNetX MNXR95252

19. N-acetyl-D-mannosamine transport via diffusion (extracellular to periplasm)
   N-Acetyl-D-mannosamine [periplasm] -> N-Acetyl-D-mannosamine [extracellular space]
   Genes: phoE or ompC or KPN_02430 or ompF or ompN
   MetaNetX MNXR95277

20. N-acetylmuramate transport via diffusion (extracellular to periplasm)
   N-Acetylmuramate [extracellular space] -> N-Acetylmuramate [periplasm]
   Genes: phoE or ompC or KPN_02430 or ompF or ompN
   MetaNetX MNXR95279

21. O-Acetyl-L-serine transport via diffusion (extracellular to periplasm)
   O-Acetyl-L-serine [extracellular space] <-> O-Acetyl-L-serine [periplasm]
   Genes: phoE or ompC or KPN_02430 or ompF or ompN
   Rhea 29659, 29660; MetaNetX MNXR95416

22. Acetate transport via diffusion (extracellular to periplasm)
   Acetate [extracellular space] <-> Acetate [periplasm]
   Genes: phoE or ompC or KPN_02430 or ompF or ompN
   Rhea 27817, 27814; MetaNetX MNXR95431

23. 4-aminobutyrate transport via diffusion (extracellular to periplasm)
   4-Aminobutanoate [periplasm] -> 4-Aminobutanoate [extracellular space]
   Genes: phoE or ompC or KPN_02430 or ompF or ompN
   Rhea 35035, 35036; MetaNetX MNXR94993

24. Acetaldehyde transport via diffusion (extracellular to periplasm)
   Acetaldehyde [extracellular space] <-> Acetaldehyde [periplasm]
   Genes: phoE or ompC or KPN_02430 or ompF or ompN
   MetaNetX MNXR95212

25. Agmatine transport via diffusion (extracellular to periplasm)
   Agmatine [extracellular space] <-> Agmatine [periplasm]
   Genes: phoE or ompC or KPN_02430 or ompF or ompN
   MetaNetX MNXR95556

26. N-acetyl-D-galactosamine 1-phosphate transport via diffusion (extracellular to periplasm)
   N-Acetyl-D-galactosamine 1-phosphate [extracellular space] <-> N-Acetyl-D-galactosamine 1-phosphate [periplasm]
   Genes: phoE or ompC or KPN_02430 or ompF or ompN
   MetaNetX MNXR95234

27. L-alanine transport via diffusion (extracellular to periplasm)
   L-Alanine [extracellular space] <-> L-Alanine [periplasm]
   Genes: phoE or ompC or KPN_02430 or ompF or ompN
   MetaNetX MNXR95706

28. Adenine transport via diffusion (extracellular to periplasm)
   Adenine [extracellular space] <-> Adenine [periplasm]
   Genes: phoE or ompC or KPN_02430 or ompF or ompN
   MetaNetX MNXR95445

29. L-arginine transport via diffusion (extracellular to periplasm)
   L-Arginine [extracellular space] <-> L-Arginine [periplasm]
   Genes: phoE or ompC or KPN_02430 or ompF or ompN
   Rhea 32145, 32143; MetaNetX MNXR95951

30. L-ascorbate transport via diffusion (extracellular to periplasm)
   L-Ascorbate [extracellular space] <-> L-Ascorbate [periplasm]
   Genes: phoE or ompC or KPN_02430 or ompF or ompN
   MetaNetX MNXR138070

31. Alpha-ketoglutarate transport via diffusion (extracellular to periplasm)
   2-Oxoglutarate [periplasm] -> 2-Oxoglutarate [extracellular space]
   Genes: phoE or ompC or KPN_02430 or ompF or ompN
   MetaNetX MNXR95663

32. D-alanyl-D-alanine (DalaDala) transport via diffusion (extracellular to periplasm)
   D-Alanyl-D-alanine [extracellular space] <-> D-Alanyl-D-alanine [periplasm]
   Genes: phoE or ompC or KPN_02430 or ompF or ompN
   MetaNetX MNXR95679

33. L-asparagine transport via diffusion (extracellular to periplasm)
   L-Asparagine [extracellular space] <-> L-Asparagine [periplasm]
   Genes: phoE or ompC or KPN_02430 or ompF or ompN
   MetaNetX MNXR96069

34. Arsenite transport via diffusion (extracellular to periplasm)
   Arsenite [extracellular space] <-> Arsenite [periplasm]
   Genes: phoE or ompC or KPN_02430 or ompF or ompN
   MetaNetX MNXR96073

35. L-aspartate transport via diffusion (extracellular to periplasm)
   L-Aspartate [extracellular space] <-> L-Aspartate [periplasm]
   Genes: phoE or ompC or KPN_02430 or ompF or ompN
   MetaNetX MNXR96107

36. Allose transport via diffusion (extracellular to periplasm)
   D-Allose [extracellular space] <-> D-Allose [periplasm]
   Genes: phoE or ompC or KPN_02430 or ompF or ompN
   MetaNetX MNXR95776

37. Beta-alanine transport via diffusion (extracellular to periplasm)
   Beta-Alanine [extracellular space] <-> Beta-Alanine [periplasm]
   Genes: phoE or ompC or KPN_02430 or ompF or ompN
   MetaNetX MNXR95682

38. Calcium (Ca+2) transport via diffusion (extracellular to periplasm), EC 3.6.3.8
   Calcium [extracellular space] <-> Calcium [periplasm]
   Genes: phoE or ompC or KPN_02430 or ompF or ompN
   Rhea 29671, 29674; MetaNetX MNXR96436

39. Butanesulfonate transport via diffusion (extracellular to periplasm)
   Butanesulfonate [extracellular space] <-> Butanesulfonate [periplasm]
   Genes: phoE or ompC or KPN_02430 or ompF or ompN
   MetaNetX MNXR96351

40. Butyrate transport via diffusion (extracellular to periplasm)
   Butyrate (n-C4:0) [extracellular space] <-> Butyrate (n-C4:0) [periplasm]
   Genes: phoE or ompC or KPN_02430 or ompF or ompN
   MetaNetX MNXR96352

41. Cadmium (Cd+2) transport via diffusion (extracellular to periplasm)
   Cadmium [extracellular space] <-> Cadmium [periplasm]
   Genes: phoE or ompC or KPN_02430 or ompF or ompN
   Rhea 28709, 28708; MetaNetX MNXR96499

42. Chloride (Cl-1) transport via diffusion (extracellular to periplasm)
   Chloride [extracellular space] <-> Chloride [periplasm]
   Genes: phoE or ompC or KPN_02430 or ompF or ompN
   Rhea 29823, 29824; MetaNetX MNXR96797

43. CMP transport via diffusion (extracellular to periplasm)
   CMP C9H12N3O8P [extracellular space] <-> CMP C9H12N3O8P [periplasm]
   Genes: phoE or ompC or KPN_02430 or ompF or ompN
   MetaNetX MNXR96806

44. CO2 transport via diffusion (extracellular to periplasm)
   CO2 [extracellular space] <-> CO2 [periplasm]
   Genes: phoE or ompC or KPN_02430 or ompF or ompN
   MetaNetX MNXR96810

45. L-Cysteinylglycine transport via diffusion (extracellular to periplasm)
   Cys Gly C5H10N2O3S [extracellular space] <-> Cys Gly C5H10N2O3S [periplasm]
   Genes: phoE or ompC or KPN_02430 or ompF or ompN
   MetaNetX MNXR96658

46. Cobalt (Co+2) transport via diffusion (extracellular to periplasm)
   Co2+ [extracellular space] <-> Co2+ [periplasm]
   Genes: phoE or ompC or KPN_02430 or ompF or ompN
   Rhea 28579, 28580; MetaNetX MNXR96821

47. Choline transport via diffusion (extracellular to periplasm)
   Choline C5H14NO [extracellular space] <-> Choline C5H14NO [periplasm]
   Genes: phoE or ompC or KPN_02430 or ompF or ompN
   Rhea 32753, 32754; MetaNetX MNXR96693

48. L-carnitine transport via diffusion (extracellular to periplasm)
   L-Carnitine [extracellular space] <-> L-Carnitine [periplasm]
   Genes: phoE or ompC or KPN_02430 or ompF or ompN
   Rhea 34962, 34960; MetaNetX MNXR96906

49. Cytosine transport via diffusion (extracellular to periplasm)
   Cytosine [extracellular space] <-> Cytosine [periplasm]
   Genes: phoE or ompC or KPN_02430 or ompF or ompN
   MetaNetX MNXR96928

50. AMP transport via diffusion (extracellular to periplasm)
   AMP C10H12N5O7P [extracellular space] <-> AMP C10H12N5O7P [periplasm]
   Genes: phoE or ompC or KPN_02430 or ompF or ompN
   MetaNetX MNXR95830

51. GlcNAc-anhMurNAc transport via diffusion (extracellular to periplasm)
   N-Acetyl-D-glucosamine(anhydrous)N-Acetylmuramic acid [extracellular space] <-> N-Acetyl-D-glucosamine(anhydrous)N-Acetylmuramic acid [periplasm]
   Genes: phoE or ompC or KPN_02430 or ompF or ompN
   MetaNetX MNXR95839

52. Copper (Cu+2) transport via diffusion (extracellular to periplasm)
   Copper [extracellular space] <-> Copper [periplasm]
   Genes: phoE or ompC or KPN_02430 or ompF or ompN
   Rhea 28705, 28706; MetaNetX MNXR96951

53. Copper (Cu+1) transport via diffusion (extracellular to periplasm)
   Cu+ [extracellular space] <-> Cu+ [periplasm]
   Genes: phoE or ompC or KPN_02430 or ompF or ompN
   MetaNetX MNXR96954

54. D-cysteine transport via diffusion (extracellular to periplasm)
   D-Cysteine [extracellular space] <-> D-Cysteine [periplasm]
   Genes: phoE or ompC or KPN_02430 or ompF or ompN
   MetaNetX MNXR96997

55. Cyanide transport via diffusion (extracellular to periplasm)
   Hydrogen cyanide [extracellular space] <-> Hydrogen cyanide [periplasm]
   Genes: phoE or ompC or KPN_02430 or ompF or ompN
   MetaNetX MNXR96957

56. Cyanate transport via diffusion (extracellular to periplasm)
   Cyanate [extracellular space] <-> Cyanate [periplasm]
   Genes: phoE or ompC or KPN_02430 or ompF or ompN
   MetaNetX MNXR96963

57. L-cysteine transport via diffusion (extracellular to periplasm)
   L-Cysteine [extracellular space] <-> L-Cysteine [periplasm]
   Genes: phoE or ompC or KPN_02430 or ompF or ompN
   Rhea 29655, 29656; MetaNetX MNXR97029

58. Cytidine transport via diffusion (extracellular to periplasm)
   Cytidine [extracellular space] <-> Cytidine [periplasm]
   Genes: phoE or ompC or KPN_02430 or ompF or ompN
   MetaNetX MNXR97043

59. 2-dehydro-3-deoxy-D-gluconate transport via diffusion (extracellular to periplasm)
   2-Dehydro-3-deoxy-D-gluconate [extracellular space] <-> 2-Dehydro-3-deoxy-D-gluconate [periplasm]
   Genes: phoE or ompC or KPN_02430 or ompF or ompN
   MetaNetX MNXR138208

60. D-lactate transport via diffusion (extracellular to periplasm)
   D-Lactate [extracellular space] <-> D-Lactate [periplasm]
   Genes: phoE or ompC or KPN_02430 or ompF or ompN
   MetaNetX MNXR97840

61. DGMP transport via diffusion (extracellular to periplasm)
   DGMP C10H12N5O7P [extracellular space] <-> DGMP C10H12N5O7P [periplasm]
   Genes: phoE or ompC or KPN_02430 or ompF or ompN
   MetaNetX MNXR97322

62. Deoxyguanosine transport via diffusion (extracellular to periplasm)
   Deoxyguanosine [extracellular space] <-> Deoxyguanosine [periplasm]
   Genes: phoE or ompC or KPN_02430 or ompF or ompN
   MetaNetX MNXR97324

63. Dihydroxyacetone transport via diffusion (extracellular to periplasm)
   Dihydroxyacetone [extracellular space] <-> Dihydroxyacetone [periplasm]
   Genes: phoE or ompC or KPN_02430 or ompF or ompN
   MetaNetX MNXR97367

64. D-Alanine transport via diffusion (extracellular to periplasm)
   D-Alanine [extracellular space] <-> D-Alanine [periplasm]
   Genes: phoE or ompC or KPN_02430 or ompF or ompN
   MetaNetX MNXR95702

65. DAMP transport via diffusion (extracellular to periplasm)
   DAMP C10H12N5O6P [extracellular space] <-> DAMP C10H12N5O6P [periplasm]
   Genes: phoE or ompC or KPN_02430 or ompF or ompN
   MetaNetX MNXR97136

66. 1,5-Diaminopentane transport via diffusion (extracellular to periplasm)
   1,5-Diaminopentane [extracellular space] <-> 1,5-Diaminopentane [periplasm]
   Genes: phoE or ompC or KPN_02430 or ompF or ompN
   MetaNetX MNXR97147

67. DIMP transport via diffusion (extracellular to periplasm)
   DIMP C10H12N4O7P [extracellular space] <-> DIMP C10H12N4O7P [periplasm]
   Genes: phoE or ompC or KPN_02430 or ompF or ompN
   MetaNetX MNXR97463

68. L-arabinose transport via diffusion (extracellular to periplasm)
   L-Arabinose [extracellular space] <-> L-Arabinose [periplasm]
   Genes: phoE or ompC or KPN_02430 or ompF or ompN
   MetaNetX MNXR95913

69. Deoxyinosine transport via diffusion (extracellular to periplasm)
   Deoxyinosine [extracellular space] <-> Deoxyinosine [periplasm]
   Genes: phoE or ompC or KPN_02430 or ompF or ompN
   MetaNetX MNXR97466

70. Decanoate transport via diffusion (extracellular to periplasm)
   Decanoate (n-C10:0) [periplasm] -> Decanoate (n-C10:0) [extracellular space]
   Genes: phoE or ompC or KPN_02430 or ompF or ompN
   MetaNetX MNXR97181

71. DCMP transport via diffusion (extracellular to periplasm)
   DCMP C9H12N3O7P [extracellular space] <-> DCMP C9H12N3O7P [periplasm]
   Genes: phoE or ompC or KPN_02430 or ompF or ompN
   MetaNetX MNXR97186

72. Dopamine transport via diffusion (extracellular to periplasm)
   Dopamine [extracellular space] <-> Dopamine [periplasm]
   Genes: phoE or ompC or KPN_02430 or ompF or ompN
   MetaNetX MNXR97758

73. Dimethyl sulfoxide transport via diffusion (extracellular to periplasm)
   Dimethyl sulfoxide [extracellular space] <-> Dimethyl sulfoxide [periplasm]
   Genes: phoE or ompC or KPN_02430 or ompF or ompN
   Rhea 29700, 29701; MetaNetX MNXR97533

74. Dimethyl sulfide transport via diffusion (extracellular to periplasm)
   Dimethyl sulfide [extracellular space] <-> Dimethyl sulfide [periplasm]
   Genes: phoE or ompC or KPN_02430 or ompF or ompN
   MetaNetX MNXR97534

75. D-serine transport via diffusion (extracellular to periplasm)
   D-Serine [extracellular space] <-> D-Serine [periplasm]
   Genes: phoE or ompC or KPN_02430 or ompF or ompN
   Rhea 29457, 29456; MetaNetX MNXR97799

76. DTMP transport via diffusion (extracellular to periplasm)
   DTMP C10H13N2O8P [extracellular space] <-> DTMP C10H13N2O8P [periplasm]
   Genes: phoE or ompC or KPN_02430 or ompF or ompN
   MetaNetX MNXR97806

77. DUMP transport via diffusion (extracellular to periplasm)
   DUMP C9H11N2O8P [extracellular space] <-> DUMP C9H11N2O8P [periplasm]
   Genes: phoE or ompC or KPN_02430 or ompF or ompN
   MetaNetX MNXR97813

78. Ethanolamine transport via diffusion (extracellular)
   Ethanolamine [extracellular space] <-> Ethanolamine [periplasm]
   Genes: phoE or ompC or KPN_02430 or ompF or ompN
   Rhea 32750, 32749; MetaNetX MNXR97974

79. Ethanesulfonate transport via diffusion (extracellular to periplasm)
   Ethanesulfonate [extracellular space] <-> Ethanesulfonate [periplasm]
   Genes: phoE or ompC or KPN_02430 or ompF or ompN
   MetaNetX MNXR97978

80. Ethanol transport via diffusion (extracellular to periplasm)
   Ethanol [extracellular space] <-> Ethanol [periplasm]
   Genes: phoE or ompC or KPN_02430 or ompF or ompN
   Rhea 35269, 35267; MetaNetX MNXR97980

81. Fructose 6-phosphate transport via diffusion (extracellular to periplasm)
   D-Fructose 6-phosphate [extracellular space] <-> D-Fructose 6-phosphate [periplasm]
   Genes: phoE or ompC or KPN_02430 or ompF or ompN
   MetaNetX MNXR99076

82. Formaldehyde transport via diffusion (extracellular to periplasm)
   Formaldehyde [extracellular space] <-> Formaldehyde [periplasm]
   Genes: phoE or ompC or KPN_02430 or ompF or ompN
   MetaNetX MNXR99238

83. D-fructose transport via diffusion (extracellular to periplasm)
   D-Fructose [extracellular space] <-> D-Fructose [periplasm]
   Genes: phoE or ompC or KPN_02430 or ompF or ompN
   MetaNetX MNXR99663

84. L-fucose transport via diffusion (extracellular to periplasm)
   L-Fucose [extracellular space] <-> L-Fucose [periplasm]
   Genes: phoE or ompC or KPN_02430 or ompF or ompN
   MetaNetX MNXR99704

85. Fumarate transport via diffusion (extracellular to periplasm)
   Fumarate [periplasm] -> Fumarate [extracellular space]
   Genes: phoE or ompC or KPN_02430 or ompF or ompN
   MetaNetX MNXR99715

86. Iron (II) transport via diffusion (extracellular to periplasm)
   Fe2+ [extracellular space] <-> Fe2+ [periplasm]
   Genes: phoE or ompC or KPN_02430 or ompF or ompN
   Rhea 28488, 28487; MetaNetX MNXR99505

87. D-glucose 1-phosphate transport via diffusion
   D-Glucose 1-phosphate [extracellular space] <-> D-Glucose 1-phosphate [periplasm]
   Genes: phoE or ompC or KPN_02430 or ompF or ompN
   MetaNetX MNXR99849

88. L-galactonate transport via diffusion (extracellular to periplasm)
   L-Galactonate [extracellular space] <-> L-Galactonate [periplasm]
   Genes: phoE or ompC or KPN_02430 or ompF or ompN
   MetaNetX MNXR99959

89. D-galactonate transport via diffusion (extracellular to periplasm)
   D-Galactonate [extracellular space] <-> D-Galactonate [periplasm]
   Genes: phoE or ompC or KPN_02430 or ompF or ompN
   MetaNetX MNXR99961

90. D-galactarte transport via diffusion (extracellular to periplasm)
   D-Galactarate [extracellular space] <-> D-Galactarate [periplasm]
   Genes: phoE or ompC or KPN_02430 or ompF or ompN
   Rhea 28478, 28480; MetaNetX MNXR99963

91. Galactitol transport via diffusion (extracellular to periplasm)
   Galactitol [extracellular space] <-> Galactitol [periplasm]
   Genes: phoE or ompC or KPN_02430 or ompF or ompN
   Rhea 33146, 33144; MetaNetX MNXR100019

92. D-galacturonate transport via diffusion (extracellular to periplasm)
   D-Galacturonate [extracellular space] <-> D-Galacturonate [periplasm]
   Genes: phoE or ompC or KPN_02430 or ompF or ompN
   MetaNetX MNXR100021

93. Glycero-3-phosphocholine transport via diffusion (extracellular to periplasm)
   Sn-Glycero-3-phosphocholine [extracellular space] <-> Sn-Glycero-3-phosphocholine [periplasm]
   Genes: phoE or ompC or KPN_02430 or ompF or ompN
   Rhea 32912, 32911; MetaNetX MNXR99874

94. D-galactose transport via diffusion (extracellular to periplasm)
   D-Galactose [extracellular space] <-> D-Galactose [periplasm]
   Genes: phoE or ompC or KPN_02430 or ompF or ompN
   Rhea 34918, 34917; MetaNetX MNXR100025

95. D-glucosamine 6-phosphate transport via diffusion (extracellular to periplasm)
   D-Glucosamine 6-phosphate [extracellular space] <-> D-Glucosamine 6-phosphate [periplasm]
   Genes: phoE or ompC or KPN_02430 or ompF or ompN
   MetaNetX MNXR100031

96. Glycero-3-phosphoethanolamine transport via diffusion (extracellular to periplasm)
   Sn-Glycero-3-phosphoethanolamine [extracellular space] <-> Sn-Glycero-3-phosphoethanolamine [periplasm]
   Genes: phoE or ompC or KPN_02430 or ompF or ompN
   MetaNetX MNXR99884

97. D-glucosamine transport via diffusion (extracellular to periplasm)
   D-Glucosamine [extracellular space] <-> D-Glucosamine [periplasm]
   Genes: phoE or ompC or KPN_02430 or ompF or ompN
   MetaNetX MNXR100035

98. Glycerophoglycerol transport via diffusion (extracellular to periplasm)
   Glycerophosphoglycerol [extracellular space] <-> Glycerophosphoglycerol [periplasm]
   Genes: phoE or ompC or KPN_02430 or ompF or ompN
   MetaNetX MNXR99886

99. Glycero-3-phospho-1-inositol transport via diffusion (extracellular to periplasm)
   Sn-Glycero-3-phospho-1-inositol [extracellular space] <-> Sn-Glycero-3-phospho-1-inositol [periplasm]
   Genes: phoE or ompC or KPN_02430 or ompF or ompN
   Rhea 32918, 32917; MetaNetX MNXR99888

100. GDP transport via diffusion (extracellular to periplasm)
   GDP C10H12N5O11P2 [extracellular space] <-> GDP C10H12N5O11P2 [periplasm]
   Genes: phoE or ompC or KPN_02430 or ompF or ompN
   MetaNetX MNXR100096

101. Glycerophosphserine transport via diffusion (extracellular to periplasm)
   Glycerophosphoserine [extracellular space] <-> Glycerophosphoserine [periplasm]
   Genes: phoE or ompC or KPN_02430 or ompF or ompN
   MetaNetX MNXR99893

102. Glucose 6-phosphate transport via diffusion (extracellular to periplasm)
   D-Glucose 6-phosphate [extracellular space] <-> D-Glucose 6-phosphate [periplasm]
   Genes: phoE or ompC or KPN_02430 or ompF or ompN
   MetaNetX MNXR99915

103. D-galactose 1-phosphate transport via diffusion (extracellular to periplasm)
   Alpha-D-Galactose 1-phosphate [extracellular space] <-> Alpha-D-Galactose 1-phosphate [periplasm]
   Genes: phoE or ompC or KPN_02430 or ompF or ompN
   MetaNetX MNXR99923

104. Beta D-galactose transport via diffusion (extracellular to periplasm)
   Beta D-Galactose [extracellular space] <-> Beta D-Galactose [periplasm]
   Genes: phoE or ompC or KPN_02430 or ompF or ompN
   MetaNetX MNXR99953

105. Iron (III) transport via diffusion (extracellular to periplasm)
   Iron (Fe3+) [extracellular space] <-> Iron (Fe3+) [periplasm]
   Genes: phoE or ompC or KPN_02430 or ompF or ompN
   Rhea 34973, 34972; MetaNetX MNXR99522

106. D-gluconate transport via diffusion (extracellular to periplasm)
   D-Gluconate [extracellular space] <-> D-Gluconate [periplasm]
   Genes: phoE or ompC or KPN_02430 or ompF or ompN
   MetaNetX MNXR100210

107. Glucose transport via diffusion (extracellular to periplasm)
   D-Glucose [extracellular space] <-> D-Glucose [periplasm]
   Genes: phoE or ompC or KPN_02430 or ompF or ompN
   MetaNetX MNXR100188

108. D-glucarate transport via diffusion (extracellular to periplasm)
   D-Glucarate [extracellular space] <-> D-Glucarate [periplasm]
   Genes: phoE or ompC or KPN_02430 or ompF or ompN
   Rhea 28477, 28476; MetaNetX MNXR100222

109. L-glutamine transport via diffusion (extracellular to periplasm)
   L-Glutamine [extracellular space] <-> L-Glutamine [periplasm]
   Genes: phoE or ompC or KPN_02430 or ompF or ompN
   MetaNetX MNXR100259

110. D-glucuronate 1-phosphate transport via diffusion (extracellular to periplasm)
   D-Glucuronate 1-phosphate [extracellular space] <-> D-Glucuronate 1-phosphate [periplasm]
   Genes: phoE or ompC or KPN_02430 or ompF or ompN
   MetaNetX MNXR100231

111. D-glucuronat transport via diffusion (extracellular to periplasm)
   D-Glucuronate [extracellular space] <-> D-Glucuronate [periplasm]
   Genes: phoE or ompC or KPN_02430 or ompF or ompN
   MetaNetX MNXR100235

112. Glycine transport via diffusion (extracellular to periplasm)
   Glycine [extracellular space] <-> Glycine [periplasm]
   Genes: phoE or ompC or KPN_02430 or ompF or ompN
   MetaNetX MNXR100371

113. GMP transport via diffusion (extracellular to periplasm)
   GMP C10H12N5O8P [extracellular space] <-> GMP C10H12N5O8P [periplasm]
   Genes: phoE or ompC or KPN_02430 or ompF or ompN
   MetaNetX MNXR100386

114. L-glutamate transport via diffusion (extracellular to periplasm)
   L-Glutamate [extracellular space] <-> L-Glutamate [periplasm]
   Genes: phoE or ompC or KPN_02430 or ompF or ompN
   MetaNetX MNXR100301

115. Glyceraldehyde transport via diffusion (extracellular to periplasm)
   D-Glyceraldehyde [extracellular space] <-> D-Glyceraldehyde [periplasm]
   Genes: phoE or ompC or KPN_02430 or ompF or ompN
   MetaNetX MNXR100311

116. Glycine betaine transport via diffusion (extracellular to periplasm)
   Glycine betaine [extracellular space] <-> Glycine betaine [periplasm]
   Genes: phoE or ompC or KPN_02430 or ompF or ompN
   Rhea 28945, 28944; MetaNetX MNXR100317

117. Glycerol-2-phosphate transport via diffusion (extracellular to periplasm)
   Glycerol 2-phosphate [extracellular space] <-> Glycerol 2-phosphate [periplasm]
   Genes: phoE or ompC or KPN_02430 or ompF or ompN
   MetaNetX MNXR100319

118. Glycerol-3-phosphate transport via diffusion (extracellular to periplasm)
   Glycerol 3-phosphate [extracellular space] <-> Glycerol 3-phosphate [periplasm]
   Genes: phoE or ompC or KPN_02430 or ompF or ompN
   Rhea 34969, 34967; MetaNetX MNXR100308

119. D-glycerate transport via diffusion (extracellular to periplasm)
   (R)-Glycerate [extracellular space] <-> (R)-Glycerate [periplasm]
   Genes: phoE or ompC or KPN_02430 or ompF or ompN
   MetaNetX MNXR100323

Subsystem: Transport, Outer Membrane Porin